Data on one enzyme class from the literature (BRENDA) (part 2 of 2)

Localisation:
- protoplast; Agave tequilana [Mellado-Mojica 2017]
- vacuole; Agave tequilana [Mellado-Mojica 2017]

Source tissue:
- 1-FEH activities are higher in all DH 338 stem segments under drought, as compared to irrigated plants after 10 days after anthesis (DAA), although in the sheath the difference disappears during the later stages. Under drought, 1-FEH activity tends to increase in the peduncle and the penultimate internode after 14 DAA, while it remains similar between treatments in the lower parts and sheath in DH 307. The combined 1-FEH and 6-FEH activities are particularly important during the later stages in drought treated DH 338; Triticum aestivum [Zhang 2015]
- 7-year-old plants; Agave tequilana [Mellado-Mojica 2017]
- seasonal changes in mRNA levels of FEH genes (1-FEH, 6-KEH, 6&1-FEH, 6-FEH, Wfh-sm3) in crown and leaf tissues of winter wheat sampled in the field from autumn to spring (2009/2010), overview. Transcript levels of 1-FEH w1 is constant in leaves and changes according to plant growth rate in crown tissues. The transcript levels of 1-FEH w1 both in crown and leaf tissues of the freezing-tolerant cultivars, Valuevskaya and Norstar, are higher than those of cv. PI 173438; Triticum aestivum [Meguro-Maoka 2016]
- bulb; Allium cepa [Benkeblia 2005]
- caryopsis; Triticum aestivum [Zhang 2015]
- hairy root; Cichorium intybus [Kusch 2009b, Wei 2017]
- kernel; Triticum aestivum [Zhang 2015]
- leaf; Bromus pictus, Triticum aestivum [Del Viso 2009, Kawakami 2012, Meguro-Maoka 2016]
- leaf (enzyme expression analysis of isozymes under different water conditions, overview); Triticum aestivum [Zhang 2009]
- leaf (meature leaves, highest Bp1-FEHa expression levels in the second section of the sheath and the tip of the blade); Bromus pictus [Del Viso 2009]
- leaf base; Agave tequilana [Mellado-Mojica 2017]
- leaf sheath; Triticum aestivum [Zhang 2015]
- plant crown; Triticum aestivum [Meguro-Maoka 2016]
- rhizophore; Vernonia herbacea [Portes 2008, Asega 2011]
- rhizophore (transcripts detected in proximal region of sprouting induced plant, in proximal, medium, and distal regions of sprouting induced + 5°C plants); Vernonia herbacea [Asega 2008]
- root; Cichorium intybus [De Roover 1999, Van den Ende 2001, Kusch 2009a, Wei 2017]
- root (variable levels of FEHI expression in different phenotypes of the chicory cultivars. Roots from all cultivars show different expression level after five weeks storage time, but they are not significantly different); Cichorium intybus [Maroufi 2012]
- root (variable levels of FEHII expression in different phenotypes of the chicory cultivars. Roots from all cultivars show different expression level after five weeks storage time, but they are not significantly different); Cichorium intybus [Maroufi 2012]
- seedling; Cichorium intybus [Wei 2017]
- shoot; Cichorium intybus [Wei 2017]
- stem; Hordeum vulgare, Triticum aestivum, Agave tequilana [Henson 1998, Van Den Ende 2003, Zhang 2009, Zhang 2015, Mellado-Mojica 2017]
- taproot; Cichorium intybus [Wei 2017]
- tuber (activity is low in growing tubers but increases during dormancy and sprouting); Helianthus tuberosus [Marx 1997]

Post-translational modification:
- glycoprotein (glycosylation on at least two of four potential N-glycosylation sites, isoenzyme 1-FEH w1); Triticum aestivum [Van Den Ende 2003]
- glycoprotein (glycosylation on at least two of four potential N-glycosylation sites, isoenzyme 1-FEH w2); Triticum aestivum [Van Den Ende 2003]

Variants:
- immobilization of purified recombinant isozyme Ci1-FEH IIa; Cichorium intybus [Zhan 2018]
- S101L (neighbouring amino acid exchange influences the orientation of Trp82, thus switches the function of sucrose as inhibitor towards hydrolysation substrate, but only when present in high concentrations because substrate binding is inefficient); Cichorium intybus [Le Roy 2008]

Subunits:
- x * 70000, isoenzyme 1-FEH w1, SDS-PAGE; Triticum aestivum [Van Den Ende 2003]
- x * 70000, isoenzyme 1-FEH w2, SDS-PAGE; Triticum aestivum [Van Den Ende 2003]
- monomer (1 * 64000, SDS-PAGE); Cichorium intybus [De Roover 1999]
- monomer (1 * 75000, SDS-PAGE); Helianthus tuberosus [Marx 1997]

Molecular weight:
- 33000 Da; Hordeum vulgare [Henson 1998]
- 60000 Da (gel filtration); Cichorium intybus [De Roover 1999]
- 64000 Da (1 * 64000, SDS-PAGE); Cichorium intybus [De Roover 1999]
- 65700 Da (calculated from sequence); Vernonia herbacea [Asega 2008]
- 70000 Da (x * 70000, isoenzyme 1-FEH w1, SDS-PAGE); Triticum aestivum [Van Den Ende 2003]
- 70000 Da (x * 70000, isoenzyme 1-FEH w2, SDS-PAGE); Triticum aestivum [Van Den Ende 2003]
- 75000 Da (gel filtration); Helianthus tuberosus [Marx 1997]

pH optimum:
- 4.5; Agave tequilana [Mellado-Mojica 2017]
- 5 (assay at); Triticum aestivum [Kawakami 2012]
- 5-5.5; Cichorium intybus [De Roover 1999]
- 5.2; Helianthus tuberosus [Marx 1997]
- 5.5; Lolium perenne, Cichorium intybus [Lothier 2007, Zhan 2018]
- 5.5 (consistent with a vacuolar or extracellular localization); Vernonia herbacea [Asega 2008]
- 6; Cichorium intybus [Zhan 2018]
- 8 (assay at); Lolium perenne [Gasperl 2015]

pH range:
- 4-6 (over 80% of maximal activity within this range); Cichorium intybus [Zhan 2018]
- 4-6.5 (0.05M citrate phosphate buffer, 30°C, at pH 5.5 maximal activity of more than 300 microgram fructose per mg protein and hour, at pH 4.5-5.0 about 90% activity, at pH 4.25 and 6.0 about 75% activity, at pH 4.0 and 6.5 about 60% activity); Vernonia herbacea [Asega 2008]
- 4-6.5 (over 50% of maximal activity within this range); Cichorium intybus [Zhan 2018]
- 4-7 (over 40% of maximal activity within this range); Cichorium intybus [Zhan 2018]
- 4.3-6.3 (pH 4.3: about 60% of maximal activity, pH 6.3: about 50% of maximal activity); Lolium perenne [Lothier 2007]

Temperature optimum:
- 35 °C; Cichorium intybus [De Roover 1999, Zhan 2018]
- 40 °C; Lolium perenne, Vernonia herbacea, Agave tequilana [Lothier 2007, Asega 2008, Mellado-Mojica 2017]
- 40-50 °C; Cichorium intybus [Zhan 2018]
- 5-35 °C (assay at); Triticum aestivum [Kawakami 2012]

Temperature range:
- 20-50 °C (at pH 5.5, maximal activity of slightly more than 400 microgram fructose per mg protein and h at 40°C, about 95% of maximal activity at 50°C, about 90% of maximal activity at 30°C, about 50% at 20°C, about 25% of maximal activity at 20°C); Vernonia herbacea [Asega 2008]
- 20-50 °C (over 60% of maximal activity within this range); Cichorium intybus [Zhan 2018]
- 20-70 °C (over 60% of maximal activity within this range); Cichorium intybus [Zhan 2018]
- 25-45 °C (over 50% of maximal activity within this range); Cichorium intybus [Zhan 2018]
- 30-50 °C (30°C: about 70% of maximal activity, 50°C: about 30% of maximal activity); Lolium perenne [Lothier 2007]

pI:
- 4.78 (calculation from cDNA, isoenzyme 1-FEH w2); Triticum aestivum [Van Den Ende 2003]
- 4.79 (calculation from cDNA, isoenzyme 1-FEH w1); Triticum aestivum [Van Den Ende 2003]
- 5.2; Lolium perenne [Lothier 2007]
- 5.32 (estimation by identification and characterization); Vernonia herbacea [Asega 2008]
- 7.8; Hordeum vulgare [Henson 1998]

Thermal stability:
- 40 °C (1 h, enzyme retains full activity); Helianthus tuberosus [Marx 1997]

Stability:
- during storage at 15°C, 1-FEH in onion bulbs is low but peaks abruptly after 12 and 16 weeks, respectively, after which it decreases to levels higher to that observed at the beginning of the storage; Allium cepa [Benkeblia 2005]

Storage:
- during storage at 15°C, 1-FEH in onion bulbs is low but peaks abruptly after 12 and 16 weeks, respectively, after which it decreases to levels higher to that observed at the beginning of the storage; Allium cepa [Benkeblia 2005]

Crystal structure:
- hanging drop vapour diffusion method of recombinant enzyme heterologously expressed in Pichia pastoris. The structure of the isoenzyme 1-FEH IIa is determined at a resolution of 2.35 A. The structure consists of an N-terminal fivefold beta-propeller domain; Cichorium intybus [Verhaest 2005]
- hanging-drop vapour-diffusion method at 4°C. The crystals are tetragonal belonging to space group P4(1)2(1)2 or P4(3)2(1)2, with unit-cell parameters a = 139.83, b = 139.83, c = 181.94 A; Cichorium intybus [Verhaest 2004]

Cloning:
- 48 h in Nicotiana benthamiana leaves infiltrated by Agrobacterium tumefaciens C58C1 with entry vector pDONR(TM)Zeo and destination vector pMDC32; Cichorium intybus [Kusch 2009a]
- enzyme expression analysis of isozymes under different water conditions, overview; Triticum aestivum [Zhang 2009]
- expressed in Pichia pastoris; Bromus pictus [Del Viso 2009]
- expression in Pichia pastoris; Lolium perenne [Lothier 2007]
- fructan 1-exohydrolase IIa and fructan 1-exohydrolase IIb; Cichorium intybus [Van den Ende 2001]
- gene 1-FEH1, cloning from var. Zoom, cloning of transcription factors and target gene promoters using Phusion DNA polymerase, yeast-one-hybrid analysis, transcript levels for CiMYB1, CiMYB3, CiMYB4, and CiMYBa are strongly upregulated, being coinduced with 1-FEH1 and 1-FEH2, overview; Cichorium intybus [Wei 2017]
- gene 1-FEH2a, cloning from var. Zoom, cloning of transcription factors and target gene promoters using Phusion DNA polymerase, yeast-one-hybrid analysis, transcript levels for CiMYB1, CiMYB3, CiMYB4, and CiMYBa are strongly upregulated, being coinduced with 1-FEH1 and 1-FEH2, overview; Cichorium intybus [Wei 2017]
- gene 1-FEH2b, cloning from var. Zoom, cloning of transcription factors and target gene promoters using Phusion DNA polymerase, yeast-one-hybrid analysis, transcript levels for CiMYB1, CiMYB3, CiMYB4, and CiMYBa are strongly upregulated, being coinduced with 1-FEH1 and 1-FEH2, overview; Cichorium intybus [Wei 2017]
- gene 1-FEHa, quantitative RT-PCR expression analysis; Lolium perenne [Gasperl 2015]
- gene FEH-1, real-time PCR quantitative expression analysis; Triticum aestivum [Meguro-Maoka 2016]
- gene FEH-I, FEH isozyme sequences comparisons, phylogenetic analysis, recombinant expression of His-tagged enzyme in Pichia pastoris strain X-33; Cichorium intybus [Zhan 2018]
- gene FEH-IIa, FEH isozyme sequences comparisons, phylogenetic analysis, recombinant expression of His-tagged enzyme in Pichia pastoris strain X-33; Cichorium intybus [Zhan 2018]
- gene FEH-IIb, FEH isozyme sequences comparisons, phylogenetic analysis, recombinant expression of His-tagged enzyme in Pichia pastoris strain X-33; Cichorium intybus [Zhan 2018]
- gene Wfh-sm3, recombinant expression in Pichia pastoris; Triticum aestivum [Kawakami 2012]
- heterologous expression in Pichia pastoris strain X-33 after culturing of plasmids in Escherichia coli, expression vector pPICZalphaA; Vernonia herbacea [Asega 2008]
- heterologous expression in Pichia pastoris, pPICZalphaA vector; Cichorium intybus [Le Roy 2008]
- isoenzyme 1-FEH w1; Triticum aestivum [Van Den Ende 2003]
- isoenzyme 1-FEH w2; Triticum aestivum [Van Den Ende 2003]
- quantitative real time PCR analysis of the FEH mRNAs (including FEHI and FEHII) in cold stored roots of three chicory cultivars, overview. Variable levels of FEHII and FEHI expression in different phenotypes of the chicory cultivars; Cichorium intybus [Maroufi 2012]
- single copy gene Bp1-FEHa, DNA and amino acid sequence determination and analysis, phylogenetic tree, functional expression in Pichia pastoris; Bromus pictus [Del Viso 2009]

Purification:
- concentration by centrifugation after 4 d methanol induction; Vernonia herbacea [Asega 2008]
- fructan 1-exohydrolase IIa and fructan 1-exohydrolase IIb; Cichorium intybus [Van den Ende 2001]
- isoenzyme 1-FEH w1; Triticum aestivum [Van Den Ende 2003]
- isoenzyme 1-FEH w2; Triticum aestivum [Van Den Ende 2003]
- leaf material frozen, ground, soluble proteins extracted, precipitated, dialyzed, cell-wall associated proteins in pellets incubated in 1 M CaCl, supernatant precipitated, dialysed; Cichorium intybus [Kusch 2009a]
- partial, enzyme contains three activities that hydrolyze beta-2,6-glycosidic linkages faster than beta-2,1-glycosidic linkages and two activities hydrolyze beta-2,1-glycosidic linkages faster than beta-2,6-glycosidic linkages; Lolium rigidum [Bonnett 1995]
- precipitated, resuspended, desalted, centrifuged; Vernonia herbacea [Portes 2008]
- recombinant His-tagged enzyme from Pichia pastoris strain X-33 by nickel affinity chromatography and ultrafiltration; Cichorium intybus [Zhan 2018]
- vacuole isolation from agave mesontle protoplasts; Agave tequilana [Mellado-Mojica 2017]

Application:
- diagnostics (expression of 1-FEH w3 may be a good indicator to identify potential grain yield in wheat exposed to water deficits during grain filling, when linked to osmotic potential and green leaf retention); Triticum aestivum [Zhang 2009]

Enzyme: EC 3.2.1.153: fructan beta-(2,1)-fructosidase.
Names used:
- 1-FEH; Allium cepa, Lolium perenne, Vernonia herbacea, Triticum aestivum, Bromus pictus, Cichorium intybus, Agave tequilana [Benkeblia 2005, Lothier 2007, Portes 2008, Asega 2008, Zhang 2009, Del Viso 2009, Asega 2011, Kawakami 2012, Maroufi 2012, Gasperl 2015, Zhang 2015, Meguro-Maoka 2016, Mellado-Mojica 2017]
- 1-FEH I; Cichorium intybus [Le Roy 2008]
- 1-FEH I (isozyme); Cichorium intybus [Kusch 2009b]
- 1-FEH II; Helianthus tuberosus [Marx 1997]
- 1-FEH IIa; Cichorium intybus [Verhaest 2005, Le Roy 2008, Kusch 2009a]
- 1-FEH IIa (isozyme); Cichorium intybus [Kusch 2009b]
- 1-FEH w1; Triticum aestivum, Helianthus tuberosus [Van Den Ende 2003, Marx 1997]
- 1-FEH w2; Triticum aestivum [Van Den Ende 2003]
- 1-FEH2a; Cichorium intybus [Wei 2017]
- 1-FEH2b; Cichorium intybus [Wei 2017]
- 1-FEHa; Bromus pictus, Lolium perenne [Del Viso 2009, Gasperl 2015]
- 1-FEHI; Cichorium intybus [Maroufi 2012]
- 1-FEHw1; Triticum aestivum [Zhang 2015, Meguro-Maoka 2016]
- 1-fructan exohydrolase; Cichorium intybus, Helianthus tuberosus, Vernonia herbacea [De Roover 1999, Marx 1997, Portes 2008]
- 1-fructoexohydrolase; Allium cepa [Benkeblia 2005]
- beta-(2-1) fructan exohydrolase; Helianthus tuberosus [Marx 1997]
- beta-(2-1)-D-fructan fructohydrolase; Helianthus tuberosus [Marx 1997]
- beta-(2-1)-linkage specific FEH; Helianthus tuberosus [Marx 1997]
- beta-(2-1)-linkage specific fructan-beta-fructosidase; Helianthus tuberosus [Marx 1997]
- beta-(2-1)-linkage-specific fructan-beta-fructosidase; Helianthus tuberosus [Marx 1997]
- Ci1-FEH I; Cichorium intybus [Zhan 2018]
- Ci1-FEH IIa; Cichorium intybus [Zhan 2018]
- Ci1-FEH IIb; Cichorium intybus [Zhan 2018]
- FEH; Triticum aestivum, Cichorium intybus, Agave tequilana [Kawakami 2012, Maroufi 2012, Zhang 2015, Meguro-Maoka 2016, Mellado-Mojica 2017]
- fructan 1-exohydrolase; Cichorium intybus, Vernonia herbacea, Bromus pictus, Lolium perenne, Agave tequilana [Verhaest 2005, Le Roy 2008, Kusch 2009a, Asega 2008, Kusch 2009b, Del Viso 2009, Asega 2011, Maroufi 2012, Gasperl 2015, Wei 2017, Mellado-Mojica 2017]
- fructan 1-exohydrolase I; Cichorium intybus [Zhan 2018]
- fructan 1-exohydrolase IIa; Cichorium intybus [Verhaest 2004, Van den Ende 2001]
- fructan 1-exohydrolase IIb; Cichorium intybus [Van den Ende 2001]
- fructan 1-exohydrolase w1; Triticum aestivum [Van Den Ende 2003, Zhang 2015, Meguro-Maoka 2016]
- fructan 1-exohydrolase w2; Triticum aestivum [Van Den Ende 2003]
- fructan exohydrolase; Triticum aestivum [Zhang 2009, Kawakami 2012, Zhang 2015, Meguro-Maoka 2016]
- fructanexohydrolase; Agave tequilana [Mellado-Mojica 2017]
- Lp1-FEH; Lolium perenne [Gasperl 2015]
- Lp1-FEHa; Lolium perenne [Lothier 2007]
- Wfh-sm3m; Triticum aestivum [Kawakami 2012]

References:
[Henson 1998] Henson, C.A.; Livingston III, D.P. Characterization of a fructan exohydrolase purified from barley stems that hydrolyzes multiple fructofuranosidic linkages (1998), Plant Physiol. Biochem., 36, 715-720.
[De Roover 1999] De Roover, J.; Van Laere, A.; De Winter, M.; Timmermanns, J.W.; Van den Ende, W. Purification and properties of a second fructan exohydrolase from the roots of Chicorium intybus (1999), Physiol. Plant., 106, 28-34.
[Verhaest 2004] Verhaest, M.; Van den Ende, W.; Yoshida, M.; Le Roy, K.; Peeraer, Y.; Sansen, S.; De Ranter, C.J.; Van Laere, A.; Rabijns, A. Crystallization and preliminary X-ray diffraction study of fructan 1-exohydrolase IIa from Cichorium intybus (2004), Acta Crystallogr. Sect. D, 60, 553-554.
[Van den Ende 2001] Van den Ende, W.; Michiels, A.; Van Wonterghem, D.; Clerens, S.P.; De Roover, J.; Van Laere, A.J. Defoliation induces fructan 1-exohydrolase II in witloof chicory roots. Cloning and purification of two isoforms, fructan 1-exohydrolase IIa and fructan 1-exohydrolase IIb. Mass fingerprint of the fructan 1-exohydrolase II enzymes (2001), Plant Physiol., 126, 1186-1195.
[Van Den Ende 2003] Van Den Ende, W.; Clerens, S.; Vergauwen, R.; Van Riet, L.; Van Laere, A.; Yoshida, M.; Kawakami, A. Fructan 1-exohydrolases. beta-(2,1)-trimmers during graminan biosynthesis in stems of wheat? Purification, characterization, mass mapping, and cloning of two fructan 1-exohydrolase isoforms (2003), Plant Physiol., 131, 621-631.
[Bonnett 1995] Bonnett, G.D.; Simpson, R.J. Fructan exohydrolase activities from Lolium rigidum that hydrolyze ??2, 1? and ??2, 6?glycosidic linkages at different rates (1995), New Phytol., 131, 199-209.
[Marx 1997] Marx, S.P.; Nosberger, J.; Frehner, M. Seasonal variation of fructan-beta-fructosidase (FEH) activity and characterization of a beta-(2-1)-linkage specific FEH from tubers of Jerusalem artichoke (Helianthus tuberosus) (1997), New Phytol., 135, 267-277.
[Verhaest 2005] Verhaest, M.; Ende, W.V.; Roy, K.L.; De Ranter, C.J.; Laere, A.V.; Rabijns, A. X-ray diffraction structure of a plant glycosyl hydrolase family 32 protein: fructan 1-exohydrolase IIa of Cichorium intybus (2005), Plant J., 41, 400-411.
[Benkeblia 2005] Benkeblia, N.; Ueno, K.; Onodera, S.; Shiomi, N. Variation of fructooligosaccharides and their metabolizing enzymes in onion bulb (Allium cepa L. cv. Tenshin) during long-term storage (2005), J. Food Sci., 70, S208-S214.
[Lothier 2007] Lothier, J.; Lasseur, B.; Le Roy, K.; Van Laere, A.; Prudhomme, M.P.; Barre, P.; Van den Ende, W.; Morvan-Bertrand, A. Cloning, gene mapping, and functional analysis of a fructan 1-exohydrolase (1-FEH) from Lolium perenne implicated in fructan synthesis rather than in fructan mobilization (2007), J. Exp. Bot., 58, 1969-1983.
[Le Roy 2008] Le Roy, K.; Lammens, W.; Van Laere, A.; Van den Ende, W. Influencing the binding configuration of sucrose in the active sites of chicory fructan 1-exohydrolase and sugar beet fructan 6-exohydrolase (2008), New Phytol., 178, 572-580.
[Portes 2008] Portes, M.T.; Figueiredo-Ribeiro, R.d.e..C.; de Carvalho, M.A. Low temperature and defoliation affect fructan-metabolizing enzymes in different regions of the rhizophores of Vernonia herbacea (2008), J. Plant Physiol., 165, 1572-1581.
[Kusch 2009a] Kusch, U.; Harms, K.; Rausch, T.; Greiner, S. Inhibitors of plant invertases do not affect the structurally related enzymes of fructan metabolism (2009), New Phytol., 181, 601-612.
[Asega 2008] Asega, A.F.; do Nascimento, J.R.; Schroeven, L.; Van den Ende, W.; Carvalho, M.A. Cloning, characterization and functional analysis of a 1-FEH cDNA from Vernonia herbacea (Vell.) Rusby (2008), Plant Cell Physiol., 49, 1185-1195.
[Zhang 2009] Zhang, J.; Dell, B.; Conocono, E.; Waters, I.; Setter, T.; Appels, R. Water deficits in wheat: Fructan exohydrolase (1-FEH) mRNA expression and relationship to soluble carbohydrate concentrations in two varieties (2009), New Phytol., 181, 843-850.
[Kusch 2009b] Kusch, U.; Greiner, S.; Steininger, H.; Meyer, A.D.; Corbiere-Divialle, H.; Harms, K.; Rausch, T. Dissecting the regulation of fructan metabolism in chicory (Cichorium intybus) hairy roots (2009), New Phytol., 184, 127-140.
[Del Viso 2009] Del Viso, F.; Puebla, A.; Hopp, H.; Heinz, R. Cloning and functional characterization of a fructan 1-exohydrolase (1-FEH) in the cold tolerant Patagonian species Bromus pictus (2009), Planta, 231, 13-25.
[Asega 2011] Asega, A.F.; do Nascimento, J.R.; Carvalho, M.A. Increased expression of fructan 1-exohydrolase in rhizophores of Vernonia herbacea during sprouting and exposure to low temperature (2011), J. Plant Physiol., 168, 558-565.
[Kawakami 2012] Kawakami, A.; Yoshida, M. Graminan breakdown by fructan exohydrolase induced in winter wheat inoculated with snow mold (2012), J. Plant Physiol., 169, 294-302.
[Maroufi 2012] Maroufi, A.; Van Bockstaele, E.; De Loose, M. Differential expression of fructan 1-exohydrolase genes involved in inulin biodegradation in chicory (Cichorium intybus) cultivars (2012), Aust. J. Crop Sci., 6, 1362-1368.
[Gasperl 2015] Gasperl, A.; Morvan-Bertrand, A.; Prudhomme, M.P.; van der Graaff, E.; Roitsch, T. Exogenous classic phytohormones have limited regulatory effects on fructan and primary carbohydrate metabolism in perennial ryegrass (Lolium perenne L.) (2015), Front. Plant Sci., 6, 1251 .
[Zhang 2015] Zhang, J.; Chen, W.; Dell, B.; Vergauwen, R.; Zhang, X.; Mayer, J.E.; Van den Ende, W. Wheat genotypic variation in dynamic fluxes of WSC components in different stem segments under drought during grain filling (2015), Front. Plant Sci., 6, 624 .
[Zhan 2018] Zhan, W.; Jin, L.; Jiao, J.; Zhang, X.; Zhang, Y.; Zhao, H.; Liang, M. Expression and purification of plant fructan exohydrolases and their potential applications in fructose production (2018), Int. J. Biol. Macromol., 108, 9-17 .
[Wei 2017] Wei, H.; Zhao, H.; Su, T.; Bausewein, A.; Greiner, S.; Harms, K.; Rausch, T. Chicory R2R3-MYB transcription factors CiMYB5 and CiMYB3 regulate fructan 1-exohydrolase expression in response to abiotic stress and hormonal cues (2017), J. Exp. Bot., 68, 4323-4338 .
[Meguro-Maoka 2016] Meguro-Maoka, A.; Yoshida, M. Analysis of seasonal expression levels of wheat fructan exohydrolase (FEH) genes regulating fructan metabolism involved in wintering ability (2016), J. Plant Physiol., 191, 54-62 .
[Mellado-Mojica 2017] Mellado-Mojica, E.; Gonzalez de la Vara, L.E.; Lopez, M.G. Fructan active enzymes (FAZY) activities and biosynthesis of fructooligosaccharides in the vacuoles of Agave tequilana c variety plants of different age (2017), Planta, 245, 265-281 .